Pathway figure: FAT10 is expressed in response to RNA virus infection and acts as a negative feedback regulator of RIG-I activation
Paper: Regulation of Interferon Induction by the Ubiquitin-Like Modifier FAT10. Mei Min Mah, et al. Biomolecules. 2020 Jun;10(6):951. PMC7356809, F3
Automatic matches of the figure's words to Homo sapiens gene names (unchecked): MAVS, CTD, TRAF2, TRAF6, TRAF3, IRF3, IRF7
Automatic matches of the figure's words to Mus musculus gene names (unchecked): Mavs, Traf2, Traf6, Traf3, Tbk1, Irf3, Irf7

Caption: FAT10 is expressed in response to RNA virus infection and acts as a negative feedback regulator of RIG-I activation. 1. dsRNA is sensed by cytosolic RIG-I, which is activated and interacts with MAVS. 2. The generated MAVS filaments act as a platform for the recruitment of the E3 ligases TRAF3 and TRAF2/TRAF6. 3. TRAF3 is responsible for the activation of the TBK1/IKKε complex, which leads to the expression of type-I interferons. 4. The recruitment of TRAF2/TRAF6 activates the IKKα/IKKβ/IKKγ complex, which in turn triggers the canonical NF-kB pathway. 5. Fat10 is one of the genes that are induced upon NF-kB stimulation, and its expression in turn inhibits RIG-I activation, facilitating viral replication and acting as a negative-feedback modulator of the anti-viral response.
